Joubert Syndrome
Source: PathBank, through Pathway Commons. Organism: Homo sapiens.
The pairs below are inferred automatically from reactions and complexes. Any citations are for those, not for the pair itself.

Binary relations derived from the pathway's reactions:
- Each of AMBRA1, BECN1, PIK3CD, PIK3R1 catalyses a step that precedes the step catalysed by FIG4, PIKFYVE, VAC14.
- CDIPT catalyses a step that precedes the step catalysed by AMBRA1, FIG4, PIKFYVE, VAC14; BECN1 [PMID 7628435, 9407135, 15602573, 18725538, 19270696, 20505359 and 3 more]; PIK3C3 [PMID 2425833, 7624799, 7628435, 7713498, 8110188, 8246984 and 12 more]; PIK3CD, PIK3R1 [PMID 2425833, 7624799, 7628435, 7713498, 8246984, 9113989 and 3 more]; PIK3R4 [PMID 7628435, 8110188, 9407135, 15602573, 18725538, 19270696 and 4 more].
- Each of PIK3C3, PIK3R4 catalyses a step that precedes the step catalysed by FIG4, VAC14 [PMID 7628435, 8999962, 10419465, 10567352, 10766823, 10805725 and 4 more]; PIKFYVE [PMID 7628435, 8999962, 10419465, 10567352, 10766823, 10805725 and 5 more].
- myo-inositol is consumed under control of CDIPT [PMID 2425833, 8110188, 9407135].
- CDP-diacylglycerol is consumed under control of CDIPT [PMID 8110188, 9407135].
- Each of myo-inositol, CDP-diacylglycerol is used to produce cytidine 5'-monophosphate.
- CDIPT controls production of cytidine 5'-monophosphate.
- PLCB1 controls production of 1D-myo-inositol 1,4,5-trisphosphate [PMID 1319997, 1328213, 1708307, 2558572, 3144974, 7683662 and 35 more]; 1-palmitoyl-2-oleoyl-sn-glycerol.
- myo-inositol reacts with CDP-diacylglycerol.
- Found in complexes with one another: AMBRA1, BECN1, PIK3C3, PIK3R4 [PMID 7628435, 14681455, 16467569, 16799551].
- Found in complexes with one another: FIG4, PIKFYVE, VAC14 [PMID 18950639, 26405034].
- Found in complexes with one another: ERBB2, PIK3C2A [PMID 10805725].
- Found in complexes with one another: PIK3CD, PIK3R1 [PMID 10372961, 10508235, 11114738, 13678960, 14681455, 15689573 and 6 more].

Genes (13): AMBRA1, BECN1, CDIPT, ERBB2, FIG4, PIK3C2A, PIK3C3, PIK3CD, PIK3R1, PIK3R4, PIKFYVE, PLCB1, VAC14
Small molecules (5): 1-palmitoyl-2-oleoyl-sn-glycerol; 1D-myo-inositol 1,4,5-trisphosphate; CDP-diacylglycerol; cytidine 5'-monophosphate; myo-inositol